SPPL2A (Homo sapiens): relations recorded in Comparative Toxicogenomics Database
Pathway Commons computed the links between genes from records about chemicals. Many just mean that two genes share a chemical or a treatment in the cited papers.

SPPL2A has its expression controlled by NOG [PMID 27188386].
SPPL2A is affected by Arsenic Trioxide [PMID 20458559]; CGP 52608 [PMID 28238834]; Copper [PMID 20971185]; aflatoxin B1 [PMID 30157460]; all-trans-retinoic acid [PMID 33167477]; aristolochic acid A [PMID 33212167]; benzo[a]pyrene [PMID 30157460]; benzo[e]pyrene [PMID 30157460]; cannabidiol [PMID 31801206]; carbamazepine [PMID 25979313]; cyclosporin A [PMID 25562108]; dicrotophos [PMID 28302478]; dorsomorphin [PMID 27188386]; doxorubicin [PMID 29803840]; formaldehyde [PMID 23649840]; methapyrilene [PMID 30157460]; methylarsonous acid [PMID 24625837]; phenobarbital [PMID 19159669]; phenylmercury acetate [PMID 26272509, 27188386]; sunitinib [PMID 31533062]; temozolomide [PMID 31758290]; valproic acid [PMID 23179753, 26272509, 27188386, 28001369, 29154799].
SPPL2A is in a complex with RORA.